L-erythro-7,8-dihydrobiopterin (Homo sapiens): relations recorded in HumanCyc
The pairs below are inferred automatically from reactions and complexes. Any citations are for those, not for the pair itself.

L-erythro-7,8-dihydrobiopterin is used to produce sepiapterin.